rps3a (ZFIN:ZDB-GENE-030131-9184)
Organism: Danio rerio
Type: Gene Ontology causal activity model

Annotated activities:
- rps3a acts causally upstream of or within chordate embryonic development [PMID 17183665]